CBSS-584.1.peg.2497

Functional roles, each with the reactions it catalyses.

Chorismate synthase (EC 4.2.3.5)
  rxn01255: 5-O--1-Carboxyvinyl-3-phosphoshikimate => Phosphate + Chorismate

Class: Clustering-based subsystems > A hypothetical (YfcN) clustering with an L3 methyltransferase, SixA and AroC